Targets of GAL3
Saccharomyces cerevisiae S288C, Saccharomyces Genome Database

Regulator gene: YDR009W, transcriptional regulator GAL3

Targets (1):
- PGM2 (YMR105C), phosphoglucomutase PGM2: Northern assay, cellular response to D-galactose
